Pathway figure: Shared pathways regulating blood–brain and intestinal barriers in psychiatric disorders
Paper: Across Barriers: Blood–Brain and Gut Barrier Signaling in Psychiatric Disorders. Luisa Bandeira Binder, et al. J Neurochem. 2025 Nov 21;169(11). PMC12636271, F3
Possible Homo sapiens genes, matched automatically to the figure's text: MUC2, GSK3B, CTNNB1, PDGFB, FGF2, VEGFA, FZD6, FGFR1, PDGFRB, CLDN7, CLDN3, CLDN12

Caption: Shared pathways regulating blood–brain and intestinal barriers in psychiatric disorders. In the blood–brain barrier (BBB, top panel), Wnt/β‐catenin and growth factors (FGF2, VEGF‐A) regulate angiogenesis, barrier integrity, and inflammation. Disruption via GSK3β reduces endothelial stability in major depressive disorder (MDD) and bipolar disorder (BD), while selective serotonin reuptake inhibitors (SSRIs), serotonin–norepinephrine reuptake inhibitors (SNRIs), and lithium modulate this pathway. Additional cascades, including VEGFR2/PI3K/AKT and FGFR1/MEK/ERK, further regulate angiogenesis, proliferation, and neuroinflammation. In the intestinal barrier (bottom panel), Wnt/β‐catenin supports epithelial renewal, mucosa healing, and tight junction expression (claudins, ZO‐1), whereas dysregulation promotes permeability and inflammation in inflammatory bowel disease (IBD) and MDD. VEGF‐A further drives vascular leakage, endothelial fenestration, and leukocyte infiltration. These overlapping mechanisms contribute to systemic inflammation and barrier dysfunction, supporting a gut–brain axis model where intestinal dysfunction exacerbates BBB breakdown, neuroinflammation, and vulnerability to mood and anxiety disorders
